Organism: Homo sapiens

Receptors in cell-cell communication lists:
- TBXA2R (Thromboxane A2 receptor): listed by CellChatDB v2; Prostaglandin signalling; non-protein signaling; PMID 34949672, 9087816

Ligand: TXA2 (made or released through TBXAS1)